RPS19BP1: innate immunity interactions
Curated in InnateDB. Organism: Homo sapiens.

RNF2 interacts with RPS19BP1 (physical association). coimmunoprecipitation, epithelial cell, prostate gland, PMID 24457600; affinity chromatography technology, PMID 24457600